DENND2B (Homo sapiens): relations recorded in Comparative Toxicogenomics Database
This database curates links between chemicals and genes. Its gene-to-gene pairs are inferred by rule, often only because both genes are linked to the same chemical, so the cited papers may not show a direct effect.

DENND2B has its expression controlled by TGFB1 [PMID 30165855].
DENND2B is affected by (-)-epigallocatechin 3-gallate [PMID 22079256]; 17beta-estradiol [PMID 30165855]; 2,3,7,8-tetrachlorodibenzodioxine [PMID 15328365, 16611356, 19770486, 21496263, 34747641]; 4,4'-sulfonyldiphenol [PMID 31601247]; Arsenic [PMID 25304211]; Arsenic Trioxide [PMID 22521957]; S-(1,2-dichlorovinyl)-L-cysteine [PMID 33725128, 35811015]; Selenium [PMID 19244175]; Vitamin E [PMID 19244175]; Zinc deficiency [PMID 16870260]; benzo[a]pyrene [PMID 27901495]; benzo[e]pyrene [PMID 30157460]; bisphenol A [PMID 31601247]; cadmium atom [PMID 35301059]; caffeine [PMID 35688186]; cisplatin [PMID 27392435]; cyclosporin A [PMID 20106945, 27989131]; dicrotophos [PMID 28302478]; doxorubicin [PMID 29803840]; fulvestrant [PMID 31601247]; lipopolysaccharide [PMID 35811015]; methapyrilene [PMID 30157460]; paracetamol [PMID 21420995]; potassium chromate [PMID 22079256]; sodium arsenite [PMID 34032870].
DENND2B is affected by sulforaphane [PMID 31838189]; sunitinib [PMID 31533062]; valproic acid [PMID 15901671, 29154799]; zinc dichloride [PMID 16870260]; zoledronic acid [PMID 24714768].